MNXR119569: propionate CoA-transferase

Reaction: acetyl-CoA (MNXM1104266) + (R)-lactate (MNXM1371362) = acetate (MNXM26) + (R)-lactoyl-CoA (MNXM726794)
Mass and charge balanced.
EC numbers: 2.8.3.1 (propionate CoA-transferase)

The same reaction in each source database:
- MetaCyc RXN-15723: acetyl-CoA + (R)-lactate <=> acetate + (R)-lactoyl-CoA
- ModelSEED rxn41806: Acetyl-CoA + D-Lactate = Acetate + D-lactoyl-CoA
